Ortholog: peptidoglycan DL-endopeptidase RipB
KEGG ortholog K21474
Symbol: ripB
EC: 3.4.-.-

[Genes in model organisms]
  Mycobacterium tuberculosis H37Rv: Rv1478
